# LEU1, 3-isopropylmalate dehydratase LEU1 (Saccharomyces cerevisiae S288c)

Lipid-related gene in the LIPID MAPS Proteome Database (LMP007111). Gene ID 852875. UniProt P07264.

Synonyms: -
EC Number: 4.2.1.33